Enzyme: dehydropreakuammicine esterase
EC 3.1.1.123
Also called: norfluorocurarine synthase; NS1 (gene name); NS2 (gene name)

## Reactions in KEGG
* 17-Dehydropreakuammicine + H2O <=> Norfluorocurarine + Methanol + CO2 (R13330)

## Pathways
* Indole alkaloid biosynthesis (map00901)
* Metabolic pathways (map01100)
* Biosynthesis of secondary metabolites (map01110)

## Orthologs
* dehydropreakuammicine esterase (NS, K27781)
